Network enrichment analysis of point mutations in genome TCGA-02-0014
Distinguishing between driver and passenger mutations in individual cancer genomes by network enrichment analysis. Simon Kebede Merid, et al. BMC Bioinformatics. 2014;15(1):308. PMC4262241, Figure 3

Network enrichment analysis of point mutations in genome TCGA-02-0014. The likelihood that one of the 34 mutated genes in the genome (indicated by red and black nodes) was determined either based on their linkage to the set of other 33 point mutations (black crosses), or in the context of known cancer pathways (red circles), or by both criteria (red crosses). Mutations that did not reveal any functional involvement are indicated by black circles. Linkage to cancer pathways is exemplified by the relationship between TGFBR2 and the genes of the KEGG05214 glioma pathway (green circles). Other relationships of this type are not shown.

Possible Homo sapiens genes, matched automatically to the figure's text: VAV1, IDH1, SYNE1, AOC3, TMBIM4, PDZD2, TAS1R1, PCDH20, LDHA, PTEN, MAPK7, CSF3R, ITGB2, NRAP, DSP, DST, NTRK1, MLH1, PRKD2, STK36, SLC2A2, MN1, TBK1, BCL11A, BRCA2, EGFR, PDGFRA, TNK2, MAPK9, PRKDC, NGF, USF1, PDGFRB, PIK3R1, MAPK10, CSMD3
